Pathway figure: Model depicting complementary cytotoxicity of PARP inhibitors (PARPi) and JQ1 (BET bromodomain inhibitor)
Paper: Developing effective combination therapy for pancreatic cancer: An overview. Aubrey L. Miller, et al. Pharmacol Res. ;155:104740-104740. PMC7365261, F1
Automatic matches of the figure's words to Homo sapiens gene names (unchecked): XRCC4, ATM, ATR, RAD51, BRD4

Caption: (a) Schematic DNA double strand break (DSB) repair pathways: NHEJ and HR. (b) PARP recruits base excision repair (BER) enzymes to SSB loci. PARP inhibitors reduce SSB BER. Cells with reduced SSB repair result in DSB. (c) JQ1-mediated inhibition of BET protein (BRD2/3/4) activity inhibits expression of DSB repair proteins Ku80 and RAD51. Decreased DSB DNA repair sensitizes cells to PARP inhibitors. Multiple ongoing preclinical studies focus on the hypothesis that simultaneous inhibition of the expression or activity of enzymes that contribute to NHEJ, HR, and BER have complementary anti-tumor efficacy. Black font = normal pathway. Red font = effect of JQ1. Blue font = effect of PARPi. (Abbreviations: NHEJ, nonhomologous end joining; HR, homologous recombination; DSB, double-strand break; SSB, single-strand break; ac, acetylation).
